MNXR201064: reaction in the MetaNetX namespace

Reaction: tetradecanoyl-CoA + 1,2-dihexanoylglycerol = 1,2-dihexanoyl-3-tetradecanoylglycerol + CoA
Mass and charge balanced.
Compounds:
- tetradecanoyl-CoA (MNXM1104283; chebi:57385), C35H58N7O17P3S, charge -4, SMILES CCCCCCCCCCCCCC(=O)SCCNC(=O)CCNC(=O)[C@H](O)C(C)(C)COP(=O)([O-])OP(=O)([O-])OC[C@H]1O[C@@H](N2C=NC3=C2N=CN=C3N)[C@H](O)[C@@H]1OP(=O)([O-])[O-]
- 1,2-dihexanoylglycerol (MNXM1129742; chebi:177077), C15H28O5, charge 0, SMILES CCCCCC(=O)OCC(CO)OC(=O)CCCCC
- 1,2-dihexanoyl-3-tetradecanoylglycerol (MNXM1129743; chebi:177078), C29H54O6, charge 0, SMILES CCCCCCCCCCCCCC(=O)OCC(COC(=O)CCCCC)OC(=O)CCCCC
- CoA (MNXM727276; chebi:57287), C21H32N7O16P3S, charge -4, SMILES CC(C)(COP(=O)([O-])OP(=O)([O-])OC[C@H]1O[C@@H](N2C=NC3=C2N=CN=C3N)[C@H](O)[C@@H]1OP(=O)([O-])[O-])[C@@H](O)C(=O)NCCC(=O)NCCS

The same reaction in each source database:
- Rhea 68196: 1,2-dihexanoylglycerol + tetradecanoyl-CoA = 1,2-dihexanoyl-3-tetradecanoylglycerol + CoA
